# ADGRE3
Organism: Homo sapiens
Protein name: Adhesion G protein-coupled receptor E3

Ligands in cell-cell communication lists:
Glycerol: listed by MetaLinksDB; metabolite binding; score 598
Sulfate: listed by MetaLinksDB; metabolite binding; score 599